MNXR197279: ceramidase

Reaction: sphing-4-enine (MNXM1364420) + H(+) (MNXM1) + octadecanoate (MNXM236) = N-Stearoyl-D-sphingosine (MNXM1369606) + H2O (WATER)
Mass and charge balanced.
EC numbers: 3.5.1.23 (ceramidase)

The same reaction in each source database:
- SABIO-RK 10282: H2O + N-Stearoyl-D-sphingosine = Sphingosine + Stearate
